Organism: Homo sapiens

Regulation collected from pathway and interaction resources:
1. MOG (Myelin-oligodendrocyte glycoprotein) acts on [this gene product] [Cellinker; PMID 32589946]
2. E2F4 (Transcription factor E2F4) regulates transcription of [this gene product] [HTRIdb; PMID 17531812]

Intercellular roles and location: adhesion, cell adhesion, cell surface, ecm, intracellular, plasma membrane, plasma membrane transmembrane, secreted, transmembrane, transmembrane predicted

Target: VSTM4
Identifier: Q8IW00
Protein name: V-set and transmembrane domain-containing protein 4